Regulon: lrp regulon
Organism: Escherichia coli str. K-12 substr. MG1655
Source: Abasy Atlas
Regulator gene: b0889, DNA-binding transcriptional dual regulator Lrp

Activated targets (33):
- kbl (b3617), Kbl: strong evidence
- lhgD, L-2-hydroxyglutarate dehydrogenase: strong evidence
- yojI (b2211), fused predicted multidrug transport subunits of ABC superfamily: membrane component / ATP-binding component: weak evidence
- gcvP (b2903), glycine decarboxylase: strong evidence
- gcvT (b2905), aminomethyltransferase: strong evidence
- stpA (b2669), H-NS-like DNA-binding protein with RNA chaperone activity: strong evidence
- aroA (b0908), 3-phosphoshikimate-1-carboxyvinyltransferase: strong evidence
- tdh (b3616), Tdh: strong evidence
- argO (b2923), arginine export protein: strong evidence
- gltB (b3212), glutamate synthase, large subunit: strong evidence
- gltD (b3213), glutamate synthase, small subunit: strong evidence
- yeiL (b2163), YeiL DNA-binding transcriptional activator: weak evidence
- cadA (b4131), CadA: strong evidence
- cadB (b4132), cadaverine:H+ symporter/lysine:cadaverine antiporter: strong evidence
- malT (b3418), MalT transcriptional activator: strong evidence
- ridA (b4243), predicted enamine/imine deaminase: strong evidence
- serC (b0907), phosphoserine/phosphohydroxythreonine aminotransferase: strong evidence
- alaE (b2670), L-alanine exporter: strong evidence
- glaH, glutarate dioxygenase GlaH: strong evidence
- gabT (b2662), 4-aminobutyrate aminotransferase monomer: strong evidence
- gabP (b2663), 4-aminobutyrate:H+ symporter: strong evidence
- fimI (b4315), fimbrial protein: strong evidence
- lysP (b2156), lysine:H+ symporter: strong evidence
- gabD (b2661), succinate-semialdehyde dehydrogenase (NADP(+)) GabD: strong evidence
- gcvH (b2904), glycine cleavage system H protein: strong evidence
- fimA (b4314), major type 1 subunit fimbrin (pilin): strong evidence
- fimC (b4316), periplasmic chaperone, required for type 1 fimbriae: strong evidence
- fimD (b4317), FimD monomer: strong evidence
- fimE (b4313), regulator for fimA: strong evidence
- fimF (b4318), fimbrial morphology: strong evidence
- fimG (b4319), fimbrial morphology: strong evidence
- fimH (b4320), minor fimbrial subunit, D-mannose specific adhesin: strong evidence
- gltF (b3214), periplasmic protein: strong evidence

Repressed targets (69):
- b2591, 16S ribosomal RNA: strong evidence
- b2590, tRNA-Glu: strong evidence
- ilvG (b4488), pseudo: strong evidence
- ompC (b2215), OmpC: strong evidence
- leuE (b1798), leucine efflux transporter: weak evidence
- b2911, ncRNA: strong evidence
- b3855, 5S ribosomal RNA: strong evidence
- b3854, 23S ribosomal RNA: strong evidence
- b2588, 5S ribosomal RNA: strong evidence
- b2589, 23S ribosomal RNA: strong evidence
- b3853, tRNA-Ala: strong evidence
- b3852, tRNA-Ile: strong evidence
- osmY (b4376), hyperosmotically inducible periplasmic protein: strong evidence
- livG (b3455), branched chain amino acid transporter - ATP binding subunit: strong evidence
- b0204, 23S ribosomal RNA: strong evidence
- b3275, 23S ribosomal RNA: strong evidence
- b3274, 5S ribosomal RNA: strong evidence
- b3277, tRNA-Ile: strong evidence
- b3276, tRNA-Ala: strong evidence
- b3273, tRNA-Thr: strong evidence
- b3272, 5S ribosomal RNA: strong evidence
- b3278, 16S ribosomal RNA: strong evidence
- b3969, tRNA-Glu: strong evidence
- aidB (b4187), AidB: strong evidence
- b3756, 16S ribosomal RNA: strong evidence
- b3757, tRNA-Glu: strong evidence
- b3758, 23S ribosomal RNA: strong evidence
- b3759, 5S ribosomal RNA: strong evidence
- oppA (b1243), peptide ABC transporter - periplasmic binding protein: strong evidence
- oppC (b1245), murein tripeptide ABC transporter / peptide ABC transporter - putative membrane subunit: strong evidence
- oppB (b1244), murein tripeptide ABC transporter / peptide ABC transporter - putative membrane subunit: strong evidence
- oppD (b1246), murein tripeptide ABC transporter / peptide ABC transporter - putative ATP binding subunit: strong evidence
- hdeA (b3510), acid-resistance protein, possible chaperone: weak evidence
- oppF (b1247), murein tripeptide ABC transporter / peptide ABC transporter - putative ATP binding subunit: strong evidence
- b3970, 23S ribosomal RNA: strong evidence
- b3971, 5S ribosomal RNA: strong evidence
- hdeB (b3509), acid stress chaperone: weak evidence
- b0205, 5S ribosomal RNA: strong evidence
- livF (b3454), branched chain amino acid ABC transporter - ATP binding subunit: strong evidence
- b0201, 16S ribosomal RNA: strong evidence
- b0203, tRNA-Ala: strong evidence
- b0202, tRNA-Ile: strong evidence
- livM (b3456), branched chain amino acid transporter - membrane subunit: strong evidence
- livK (b3458), leucine ABC transporter - periplasmic binding protein: strong evidence
- livJ (b3460), branched chain amino acid ABC transporter - periplasmic binding protein: strong evidence
- livH (b3457), branched chain amino acid transporter - membrane subunit: strong evidence
- avtA (b3572), valine-pyruvate aminotransferase: strong evidence
- ygfA (b2912), 5-formyltetrahydrofolate cyclo-ligase: strong evidence
- b4007, 16S ribosomal RNA: strong evidence
- b4009, 23S ribosomal RNA: strong evidence
- b4008, tRNA-Glu: strong evidence
- alaA (b2290), glutamate-pyruvate aminotransferase: strong evidence
- b4439, ncRNA: strong evidence
- b3968, 16S ribosomal RNA: strong evidence
- b4010, 5S ribosomal RNA: strong evidence
- adhE (b1241), AdhE: weak evidence
- ilvX (b4669), small protein: strong evidence
- sdaA (b1814), L-serine deaminase I: strong evidence
- dadA (b1189), D-amino acid dehydrogenase: strong evidence
- ilvM (b3769), IlvM: strong evidence
- ilvL (b3766), ilvGEDA operon leader peptide: strong evidence
- dadX (b1190), alanine racemase 2: strong evidence
- ilvD (b3771), IlvD: strong evidence
- ilvA (b3772), IlvA: strong evidence
- lysU (b4129), lysyl-tRNA synthetase: strong evidence
- yhiD (b3508), predicted Mg(2+) transport ATPase: weak evidence
- ilvE (b3770), IlvE: strong evidence
- lrp (b0889), Lrp transcriptional dual regulator: strong evidence
- b3851, 16S ribosomal RNA: strong evidence

Targets with both effects (4):
- osmC (b1482), osmotically inducible peroxidase OsmC: strong evidence
- serA (b2913), phosphoglycerate dehydrogenase: strong evidence
- ilvH (b0078), IlvH: strong evidence
- ilvI (b0077), IlvI: strong evidence
